The biocatalytic conversion of 5-mono-substituted hydantoins to the corresponding D-amino acids or L-amino acids involves first the hydrolysis of hydantoin to a N-carbamoylamino acid by an hydantoinase or dihydropyrimidinase, followed by the conversion of the N-carbamoylamino acid to the amino acid by N-carbamylamino acid amidohydrolase ( N-carbamoylase).Pseudomonas putida strain RU-KM3S, with high levels of hydantoin-hydrolysing activity, has been shown to exhibit non-stereoselective hydantoinase and L-selective N-carbamoylase activity.

These are the curators' notes on the SEED subsystem Hydantoin metabolism.